Organism: Homo sapiens

Steps in order:

(1) Phosphorylation reaction
Reaction: PIP2 -> PIP3
Takes place in: plasma membrane (intrinsic to internal side of plasmamembrane)
Enzyme or catalyst: p110 [plasma membrane (extrinsic to internal side of plasma membrane)]
Where:
  PIP2 = 1-phosphatidyl-1D-myo-inositol 4,5-bisphosphate
  PIP3 = 1-phosphatidyl-1D-myo-inositol 3,4,5-trisphosphate
  p110: any of PIK3CD, PIK3CB, PIK3CA
Evidence (PubMed): 10508235
Next: step 2, step 3

(2) Binding
Reaction: PDK1 [cytosol] + PIP3 [plasma membrane (intrinsic to internal side of plasmamembrane)] -> PIP3:PDK1 {form 1} [plasma membrane]
Where:
  PDK1: any of PDPK1
  PIP3:PDK1 {form 1} = complex of PDK1, PIP3
Evidence (PubMed): 17604717, 17097148, 17988211, 19143635
Next: step 4

(3) Binding
Reaction: Akt [cytosol] + PIP3 [plasma membrane (intrinsic to internal side of plasmamembrane)] -> PIP3:Akt {form 1} [plasma membrane]
Where:
  Akt: any of AKT1, AKT3, AKT2
  PIP3:Akt {form 1} = complex of Akt, PIP3
Evidence (PubMed): 17604717, 17097148, 17988211, 19143635, 9739761
Next: step 4

(4) Phosphorylation reaction
Reaction: Akt -> Akt_p {phosphorylated at 308}
Takes place in: plasma membrane (extrinsic to internal side of plasma membrane)
Enzyme or catalyst: PDK1
Where:
  Akt_p: any of AKT1, AKT3, AKT2
Evidence (PubMed): 17604717, 16516475, 17988211, 19143635

Genes (7): AKT1, AKT2, AKT3, PDPK1, PIK3CA, PIK3CB, PIK3CD

Name of the pathway: AKT(PKB) activation signaling ( PDGF signaling pathway )
INOH (Pathway Commons 12) MI0036131

Evidence (PubMed): 18466115, 9739761, 17988211